LPS lipid A biosynthesis in Rhizobium leguminosarum bv. trifolii (strain WSM2304)

Class: Bacterial outer membrane biogenesis

Member: Bifunctional protein GlmU, gene glmU (Rleg2_1725), UniProt B5ZP51, EC 2.7.7.23, 2.3.1.157
  alpha-D-glucosamine 1-phosphate + acetyl-CoA = N-acetyl-alpha-D-glucosamine 1-phosphate + CoA + H(+) [RHEA:13725]
  N-acetyl-alpha-D-glucosamine 1-phosphate + UTP + H(+) = UDP-N-acetyl-alpha-D-glucosamine + diphosphate [RHEA:13509]
  Cofactors: Mg(2+)
  Location: Cytoplasm
  Evidence for the pathway: by sequence model
